Complex: Prolow-density lipoprotein receptor-related protein 1 complex
Organism: Rattus norvegicus
Complex Portal accession: CPX-4462
Also called: Cluster of differentiation 91 receptor complex; CD91 receptor complex; CD91 receptor dimer; alpha2-macroglobulin receptor complex; alpha2MR complex; TbetaR-V complex; Low density lipoprotein receptor-related complex; LRP-1 complex; LRP-1 dimer; LDL receptor complex
Assembly: Heterodimer

Endocytic, low-densitiy lipoprotein receptor involved in two major processes, as scavenger receptor in the internalisation of extracellular molecules and their clearance via the endosome and as transducer of multiple intracellular signal pathways. Often acts in corporation with other cell-surface receptors. Lrp-1 is recycled to the plasma membrane. Involved in cholesterol import and clearance of a range of toxins. Ligands range from matrix metalloproteinases (MMP) and urokinase-type plasminogen activator (uPA-uPAR, P29598 and P49616) or tissue-type plasminogen activator (Plat/tPA, P19637), bound directly to Lrp-1 or in complex with their target inhibitor, e.g. plasminogen activator inhibitor type 1 (Serpine1/PAI-1, P20961), to amyloid-beta peptides. Instead of being internalised, Lrp-1 ligands may also shed the extracellular domains of the alpha and beta chains resulting in an extracellular, soluble LRP-1 (sLRP-1) decoy receptor.

Properties: Processed by Furin (P23377) into two chains, a 515-kDa alpha subunit that has the majority of ligand binding sites and a 85-kDa beta subunit. Lrp-1 contains multiple clusters of complement-like repeats (IPR011042) of varying length, with each cluster preceded by an EGF-precursor homology region. Ligands are probably recognized by selected clusters of these repeats.

Gene Ontology: plasma membrane (GO:0005886); positive regulation of cholesterol transport (GO:0032376); low-density lipoprotein receptor complex (GO:0062136); low-density lipoprotein particle receptor activity (GO:0005041); transmembrane signaling receptor activity (GO:0004888); early endosome (GO:0005769); receptor internalization (GO:0031623)

Components:
- Lrp1 (Prolow-density lipoprotein receptor-related protein 1, UniProt G3V928), 2 copies

Evidence: biological system reconstruction evidence based on inference from background scientific knowledge used in manual assertion (ECO:0005547)
References: PMID 11854021, PMID 23936774, PMID 12888553, PMID 14645246, PMID 12598530, PMID 26005850, PMID 19718435, PMID 25514242